cob(I)alamin-[alkylcobalamin reductase] (cpd42755) in ModelSEED biochemistry

Formed in:
- GSH + CPD-20938 + apo-[alkylcobalamin reductase] <=> H+ + R-S-Glutathione + cob(I)alamin-[alkylcobalamin reductase] (rxn51235)
- GSH + Methylcobalamin + apo-[alkylcobalamin reductase] <=> H+ + S-Methyl GSH + cob(I)alamin-[alkylcobalamin reductase] (rxn55404)
- GSH + adenosylcob(III)alamin + apo-[alkylcobalamin reductase] <=> H+ + S-adenosylglutathione + cob(I)alamin-[alkylcobalamin reductase] (rxn55405)